# AARS1
Organism: Homo sapiens
Identifier: P49588
Protein name: Alanine--tRNA ligase, cytoplasmic

Regulation collected from pathway and interaction resources:
1. ATF4 (Cyclic AMP-dependent transcription factor ATF-4) induces transcription of AARS1 [ARACNe-GTEx, HOCOMOCO, JASPAR, ReMap, SIGNOR, DoRothEA confidence B; PMID 33384352]
2. FOXP3 (Forkhead box protein P3) regulates transcription of AARS1 [HTRIdb; PMID 20554955]
3. Transcription factors without a cited paper, each regulates transcription of AARS1: E2F1 [PAZAR, RegNetwork, TRED, DoRothEA confidence A]

Intercellular roles and location: intracellular